Organism: Homo sapiens

Regulation collected from pathway and interaction resources:
1. APOE (Apolipoprotein E) acts on [this gene product] [CellTalkDB, Cellinker, Fantom5, HINT, HPRD, Ramilowski2015, Reactome, SPIKE, STRING, connectomeDB2020, iTALK; PMID 16266282, 11421580, 7768901, 16713569, 1464627]
2. CLU (Clusterin) activates [this gene product] [BioGRID, HINT, HPRD, SIGNOR, SPIKE; PMID 17260971, 7768901, 9228033, 32332780, 16713569]
3. LRPAP1 (Alpha-2-macroglobulin receptor-associated protein) acts on [this gene product] [BioGRID, CellTalkDB, Cellinker, Fantom5, HINT, HPRD, Ramilowski2015, SPIKE, connectomeDB2020, iTALK; PMID 7512726, 11912251, 16101684, 33961781, 16713569]
4. ALB (Albumin) acts on [this gene product] [CellTalkDB, Cellinker, Fantom5, HPRD, Ramilowski2015, SPIKE, STRING, connectomeDB2020, iTALK; PMID 11158855, 8898021, 89, 16713569]
5. CUBN (Cubilin) acts on [this gene product] [CellTalkDB, Cellinker, Fantom5, HINT, HPRD, Ramilowski2015, SPIKE, STRING, iTALK; PMID 11994745, 11595644, 12, 16713569]
6. GC (Vitamin D-binding protein) acts on [this gene product] [CellTalkDB, HPRD, Reactome, SPIKE; PMID 18194670, 11717447, 16713569]
7. LPA (Apolipoprotein(a)) acts on [this gene product] [CellTalkDB, Cellinker, Fantom5, HPRD, Ramilowski2015, SPIKE, connectomeDB2020, iTALK; PMID 32196115, 10073957, 16713569]
8. SERPINE1 (Plasminogen activator inhibitor 1) acts on [this gene product] [CellTalkDB, Cellinker, Fantom5, HPRD, Ramilowski2015, SPIKE, connectomeDB2020, iTALK; PMID 7673355, 8344937, 16713569]
9. SHH (Sonic hedgehog protein) acts on [this gene product] [CellTalkDB, Cellinker, Fantom5, Ramilowski2015, STRING, Wang, connectomeDB2020, iTALK; PMID 16828734, 30613383, 22340494]
10. TG (Thyroglobulin) acts on [this gene product] [CellTalkDB, Fantom5, HPRD, KEGG, Ramilowski2015, SPIKE, connectomeDB2020, iTALK; PMID 11029276, 9492085, 16713569]
11. APOB (Apolipoprotein B-100) acts on [this gene product] [CellTalkDB, Cellinker, Fantom5, HPRD, ICELLNET, Ramilowski2015, Reactome, SPIKE, connectomeDB2020, iTALK; PMID 10330424, 16713569]
12. INS (Insulin) acts on [this gene product] [CellTalkDB, Cellinker, Fantom5, HPRD, Ramilowski2015, SPIKE, connectomeDB2020, iTALK; PMID 9773776, 16713569]
13. LPL (Lipoprotein lipase) acts on [this gene product] [CellTalkDB, Cellinker, Fantom5, HPRD, Ramilowski2015, SPIKE, connectomeDB2020, iTALK; PMID 7686151, 16713569]
14. MDK (Midkine) acts on [this gene product] [CellTalkDB, Cellinker, Fantom5, HPRD, Ramilowski2015, SPIKE, iTALK; PMID 10772929, 16713569]
15. PLAU (Urokinase-type plasminogen activator) acts on [this gene product] [CellTalkDB, Cellinker, Fantom5, HPRD, Ramilowski2015, SPIKE, STRING, connectomeDB2020, iTALK; PMID 8344937, 16713569]
16. SCGB1A1 (Uteroglobin) acts on [this gene product] [CellTalkDB, Cellinker, Fantom5, HPRD, Ramilowski2015, SPIKE, connectomeDB2020, iTALK; PMID 11278724, 16713569]
17. ACTR2 (Actin-related protein 2) acts on [this gene product] [CellTalkDB, Reactome; PMID 32196115]
18. AGRN (Agrin) acts on [this gene product] [CellTalkDB, Reactome; PMID 32196115]
19. AGT (Angiotensinogen) activates [this gene product] [CellTalkDB, Fantom5, HPMR, Ramilowski2015, Wang, connectomeDB2020, iTALK; PMID 15467006]
20. APOA1 (Apolipoprotein A-I) acts on [this gene product] [CellTalkDB, Reactome; PMID 32196115]
21. APOA2 (Apolipoprotein A-II) acts on [this gene product] [CellTalkDB, Reactome; PMID 32196115]
22. APOA4 (Apolipoprotein A-IV) acts on [this gene product] [CellTalkDB, Reactome; PMID 32196115]
23. APOC2 (Apolipoprotein C-II) acts on [this gene product] [CellTalkDB, Reactome; PMID 32196115]
24. APOC3 (Apolipoprotein C-III) acts on [this gene product] [CellTalkDB, Reactome; PMID 32196115]
25. ARPC5 (Actin-related protein 2/3 complex subunit 5) acts on [this gene product] [CellTalkDB, Reactome; PMID 32196115]
26. AVP (Vasopressin-neurophysin 2-copeptin) acts on [this gene product] [CellTalkDB, Reactome; PMID 32196115]
27. EGF (Pro-epidermal growth factor) acts on [this gene product] [CellTalkDB, Reactome; PMID 32196115]
28. F8 (Coagulation factor VIII) acts on [this gene product] [Cellinker; PMID 12871303]
29. GPC3 (Glypican-3) acts on [this gene product] [CellTalkDB, Reactome; PMID 32196115]
30. HSPA8 (Heat shock cognate 71 kDa protein) acts on [this gene product] [CellTalkDB, Reactome; PMID 32196115]
31. HSPG2 (Basement membrane-specific heparan sulfate proteoglycan core protein) acts on [this gene product] [CellTalkDB, Reactome; PMID 32196115]
32. LCN2 (Neutrophil gelatinase-associated lipocalin) acts on [this gene product] [CellTalkDB, Cellinker, Fantom5, HPRD, InnateDB, Ramilowski2015, STRING, connectomeDB2020, iTALK; PMID 15670845]
33. LDLR (Low-density lipoprotein receptor) acts on [this gene product] [Cellinker; PMID 12871303]
34. LEP (Leptin) acts on [this gene product] [CellTalkDB, Fantom5, STRING, iTALK; PMID 32196115]
35. MMP2 (72 kDa type IV collagenase) activates [this gene product] [SIGNOR; PMID 28659595]
36. TCN2 (Transcobalamin-2) acts on [this gene product] [CellTalkDB, Fantom5, STRING, iTALK; PMID 8710919]
37. TF (Serotransferrin) acts on [this gene product] [CellTalkDB, Reactome; PMID 32196115]
38. THBS1 (Thrombospondin-1) acts on [this gene product] [Cellinker; PMID 12871303]
39. THBS2 (Thrombospondin-2) acts on [this gene product] [Cellinker; PMID 12871303]
40. TIMP2 (Metalloproteinase inhibitor 2) activates [this gene product] [SIGNOR; PMID 28659595]
41. WNT5A (Protein Wnt-5a) acts on [this gene product] [CellTalkDB, Reactome; PMID 32196115]
42. Signalling regulators without a cited paper, each acts on [this gene product]: GPC6, RPS27A, UBA52, UBB, UBC [Reactome]
43. FOXP3 (Forkhead box protein P3) regulates transcription of [this gene product] [HTRIdb; PMID 20554955]
44. PPARA (Peroxisome proliferator-activated receptor alpha) induces transcription of [this gene product] [ExTRI, NTNU.Curated; PMID 21311715]
45. PPARG (Peroxisome proliferator-activated receptor gamma) induces transcription of [this gene product] [ExTRI, NTNU.Curated; PMID 21311715]
46. SP1 (Transcription factor Sp1) induces transcription of [this gene product] [GEREDB, TFactS; PMID 11255015]
47. Binding partners, no direction known: ABL1 [DOMINO, SPIKE; PMID 17474147]; ANKRA2 [HINT, HPRD, LMPID, Lit-BM-17; PMID 11095640, 22649097]; APBA2 [HPRD, SPIKE; PMID 10827173, 16713569]; APOH [HPRD, SPIKE; PMID 9727058, 16713569]; ATN1 [HPRD, SPIKE; PMID 16713569]; DAB1 [HINT, HPRD, Lit-BM-17, SPIKE; PMID 10827173, 12508107, 9837937, 16713569]; DAB2 [HPRD, SPIKE; PMID 10769163, 16713569]; DLG1 [HPRD, SPIKE; PMID 12713445, 16713569]; DLG2 [HPRD, SPIKE; PMID 12713445, 16713569]; DLG3 [HPRD, SPIKE; PMID 12713445, 16713569]; DLG4 [HINT, HPRD, Lit-BM-17, SPIKE; PMID 10827173, 12713445, 16713569]; GIPC1 [HINT, HPRD, Lit-BM-17, SPIKE; PMID 10827173, 11912251, 12508107, 16908842, 16713569]; GPRASP1 [HPRD, SPIKE; PMID 11274227, 16713569]; ITGB1BP1 [HPRD, Lit-BM-17, SPIKE; PMID 10827173, 16713569]; LDLRAP1 [HPRD, Lit-BM-17, SPIKE; PMID 14528014, 16713569]; [this gene product] [HINT, HPRD; PMID 11095640, 12713445]; LRP2BP [HPRD, SPIKE; PMID 12508107, 16713569]; MAGI1 [HPRD, SPIKE; PMID 11274227, 16713569]; MAPK8IP1 [HINT, HPRD, Lit-BM-17, SPIKE; PMID 10827173, 12508107, 16713569]; MAPK8IP2 [HINT, HPRD, Lit-BM-17, SPIKE; PMID 10827173, 12508107, 16713569]; NOS1AP [HPRD, Lit-BM-17; PMID 10827173]; PIP5K1C [HPRD, SPIKE; PMID 10827173, 16713569]; RBP1 [HPRD, SPIKE; PMID 10203351, 16713569]; SLC9A3 [HPRD, SPIKE; PMID 10364184, 16713569]; SYNJ2BP [HPRD, Lit-BM-17; PMID 10827173]; TLN1 [HPRD, SPIKE; PMID 10827173, 16713569]; TTR [HPRD, SPIKE; PMID 10982792, 16713569]

Intercellular roles and location: adhesion, cell adhesion, cell surface, extracellular, intracellular, ligand regulator, matrix adhesion, plasma membrane, plasma membrane transmembrane, receptor, receptor regulator, transmembrane, transmembrane predicted
SignaLink pathways: Hedgehog

Target: LRP2
Identifier: P98164
Protein name: Low-density lipoprotein receptor-related protein 2